Caption: A) Recent advances of intermolecular C–H sulfonamidation in catalysis. B) Advances that separate oxidant from sulfonamide partner. C) Proposed competitive pathways in the photocatalysis cycle
Paper: Elucidation of a Parasitic Proton-Coupled Electron Transfer in a Photocatalytic Benzylic C–H Sulfonamidation. Nicholas A. Fitzpatrick, et al. Org Lett. 2025 Jun 13;27(23). PMC12239669, F1
Pathway figure: A) Recent advances of intermolecular C–H sulfonamidation in catalysis
